Pathway: fatty acid beta-oxidation
Organism: Pseudomonas putida (Arthrobacter siderocapsulatus)

Class: Lipid metabolism

Member: 3-ketoacyl-CoA thiolase, gene fadA, UniProt Q9R9W0, EC 2.3.1.16
  an acyl-CoA + acetyl-CoA = a 3-oxoacyl-CoA + CoA [RHEA:21564]
  Location: Cytoplasm
  Function: Catalyzes the final step of fatty acid oxidation in which acetyl-CoA is released and the CoA ester of a fatty acid two carbons shorter is formed.
  Evidence for the pathway: by sequence model
Member: Fatty acid oxidation complex subunit alpha, gene fadB, UniProt Q9AHY3, EC 4.2.1.17, 5.1.2.3, 5.3.3.8, 1.1.1.35
  a (3S)-3-hydroxyacyl-CoA + NAD(+) = a 3-oxoacyl-CoA + NADH + H(+) [RHEA:22432]
  a (3S)-3-hydroxyacyl-CoA = a (2E)-enoyl-CoA + H2O [RHEA:16105]
  a 4-saturated-(3S)-3-hydroxyacyl-CoA = a (3E)-enoyl-CoA + H2O [RHEA:20724]
  (3S)-3-hydroxybutanoyl-CoA = (3R)-3-hydroxybutanoyl-CoA [RHEA:21760]
  a (3Z)-enoyl-CoA = a 4-saturated (2E)-enoyl-CoA [RHEA:45900]
  a (3E)-enoyl-CoA = a 4-saturated (2E)-enoyl-CoA [RHEA:45228]
  Function: Involved in the aerobic and anaerobic degradation of long-chain fatty acids via beta-oxidation cycle. Catalyzes the formation of 3-oxoacyl-CoA from enoyl-CoA via L-3-hydroxyacyl-CoA. It can also use D-3-hydroxyacyl-CoA and cis-3-enoyl-CoA as substrate.
  Evidence for the pathway: by sequence model
